DOK4: pathway-derived functional interactions
Reactome functional interaction network. Organism: Homo sapiens.

DOK4 acts on [activation] RAP1A.
DOK4 is functionally linked, without direction, to [same complex, shared input] ARTN, GDNF, GFRA1, GFRA2, GFRA3, GFRA4, NRTN, PSPN, RET.